Reaction: ITP + D-mannose = IDP + alpha-D-mannose 6-phosphate + H(+)
Mass and charge balanced.
Compounds:
- ITP (MNXM1103428; chebi:61402), C10H11N4O14P3, charge -4, SMILES O=C1NC=NC2=C1N=CN2[C@@H]1O[C@H](COP(=O)([O-])OP(=O)([O-])OP(=O)([O-])[O-])[C@@H](O)[C@H]1O
- D-mannose (MNXM1364107; chebi:4208), C6H12O6, charge 0, SMILES OC[C@H]1OC(O)[C@@H](O)[C@@H](O)[C@@H]1O
- IDP (MNXM1104559; chebi:58280), C10H11N4O11P2, charge -3, SMILES O=C1NC=NC2=C1N=CN2[C@@H]1O[C@H](COP(=O)([O-])OP(=O)([O-])[O-])[C@@H](O)[C@H]1O
- alpha-D-mannose 6-phosphate (MNXM1364108; chebi:60332), C6H11O9P, charge -2, SMILES O=P([O-])([O-])OC[C@H]1O[C@H](O)[C@@H](O)[C@@H](O)[C@@H]1O
- H(+) (MNXM1; mnx:PROTON), H, charge 1, SMILES [H+]

The same reaction in each source database:
- BiGG: H+ + IDP C10H11N4O11P2 + D-Mannose 6-phosphate = ITP C10H11N4O14P3 + D-Mannose
- KEGG: ITP + D-Mannose <=> IDP + D-Mannose 6-phosphate
- ModelSEED: ITP + D-Mannose = H+ + IDP + D-mannose-6-phosphate

Names: Glycolysis / Glyconeogenesis; ITP:D-mannose 6-phosphotransferase; R01327; hexokinase
EC numbers: 2.7.1.1 (hexokinase)
Source identifiers: BiGG r0360, KEGG R01327, ModelSEED rxn00976
MetaNetX MNXR146777
